EC 3.6.1.1: inorganic diphosphatase (BRENDA) (part 6 of 17)
Reaction: diphosphate + H2O = 2 phosphate

Activators (+):
- ApnAs, the stress-associated alarmones containing 3-6 phosphate units, activate CBS-PPases several fold; Clostridium perfringens, Desulfitobacterium hafniense [Baykov 2017]
- VVPP1 is highly cold stress inducible; Vitis vinifera [Venter 2006]
- enzyme is stimulated by presence of membrane lipids from Sulfolobus acidocaldarius; Sulfolobus acidocaldarius [Meyer 1992]
- inorganic diphosphatase containing a pair of regulatory CBS domains (CBS-PPase1) is allosterically inhibited by AMP and ADP and activated by ATP and diadenosine polyphosphates; Desulfitobacterium hafniense [Anashkin 2019]
- no activation by ADP and AMP; Escherichia coli [Rodina 2007b]
- vpp2 expression is slightly cold stress inducible; Vitis vinifera [Venter 2006]
- 5',5-P1,P4-diadenosine polyphosphate (Ap4A, unique as a regulator of CBS-PPase because it bridges two Bateman modules in the dimeric enzyme. It binds non-cooperatively); Desulfitobacterium hafniense [Anashkin 2019]
- ATP; Desulfitobacterium hafniense [Anashkin 2019]
- ATP (1.6fold activation at 0.1 mM); Moorella thermoacetica [Jaemsen 2007]
- ATP (ATP activates hydrolysis of MgPPi by E-PPase, molecular docking and kinetic analysis involving Lys112 and Lys115, activation mechanism, and regulatory function of ATP, modelling, overview); Escherichia coli [Rodina 2007b]
- ATP (CBS-PPases will consume diphosphate more efficiently at high ATP concentrations when biosynthetic reactions proceed faster and produce more diphosphate); Clostridium perfringens, Desulfitobacterium hafniense [Baykov 2017]
- Diadenosine tetraphosphate (the structures of the CBSPPase regulatory part contain AMP or diadenosine tetraphosphate (Ap4A) bound to the CBS domains in different modes. AMP is bound in each monomeric unit at the interface between its CBS domains, whereas one Ap4A molecule occupies both AMP-binding sites. The conformational states of the AMP- and Ap4A-bound CBS modules are significantly different, explaining the different effects of the nucleotides on enzyme activity); Clostridium perfringens, Desulfitobacterium hafniense [Baykov 2017]
- diphosphate (diphosphate binds Mg2+ to form a true substrate that activates the enzyme); Helicobacter pylori [Chao 2006]
- dithiothreitol; Aquifex aeolicus [Hoe 2001]
- EDTA (89% activation at 0.9 mM, complete inhibition at 5 mM); Hypophthalmichthys nobilis [Gao 2008]
- GSH (activates up to 4 mM, and inhibits at higher concentrations); Helicobacter pylori [Lee 2007]
- magnesium methylenediphosphonate (a non-hydrolyzable analogue, the enzyme contains an extra binding site for the substrate magnesium diphosphate or its non-hydrolyzable analogue magnesium methylenediphosphonate, binding of substrate at the effector site of pyrophosphatase increases the rate of its hydrolysis at the active site, overview); Escherichia coli [Sitnik 2007]
- methylene diphosphate (noncompetitive activation of magnesium diphosphate hydrolysis); Escherichia coli [Vainonen 2005]
- methylenebisphosphonate (activates the hexameric but not the dimeric form of the enzyme at pH 6); Escherichia coli [Vainonen 2003]
- NaBH4 (activates at above 12 mM); Helicobacter pylori [Lee 2007]

Inhibitors (-):
- C-substituted derivatives of methylene bisphosphonate, which are nonhydrolyzable diphosphate analogues, bind to Family II PPases 2-3 orders of magnitude more weakly than to Family I enzymes, whereas PNP binds with similar affinity, regardless of the metal cofactor bound; Streptococcus gordonii [Baykov 2017]
- C-substituted derivatives of methylene bisphosphonate, which are nonhydrolyzable diphosphate analogues, bind to Family II PPases 2-3 orders of magnitude more weakly than to Family I enzymes, whereas PNP binds with similar affinity, regardless of the metal cofactor bound. Structure-function analysis of canonical Family II PPases, catalytic reaction mechanism, detailed, overview; Bacillus subtilis [Baykov 2017]
- addition of EDTA up to 0.5 mM to the assay mixture does not result in any change in the PPase activity; Sulfolobus acidocaldarius [Amano 1993]
- apple S-RNase binds to two variable regions of MdPPa, resulting in a noncompetitive inhibition of its activity; Malus domestica [Li 2018]
- discovery and synthesis of analogues of lead compound allosteric inhibitor (2,4-bis(aziridin-1-yl)-6-(1-phenylpyrrol-2-yl)-S-triazine) as inhibitors of bacterial PPiases; Escherichia coli, Mycobacterium tuberculosis [Pang 2016]
- inorganic diphosphatase containing a pair of regulatory CBS domains (CBS-PPase1) is allosterically inhibited by AMP and ADP and activated by ATP and diadenosine polyphosphates; Desulfitobacterium hafniense [Anashkin 2019]
- not inhibited by nucleotides or its end product phosphate: neither addition of 0.75 mM AMP or 0.005 mM ADP nor addition of up to 1.5 mM phosphate led to a reduced reaction rate; Methanothrix thermoacetophila [Berger 2012]
- poor inhibition by adenosine and UTP, no inhibition by cytidine, guanosine, uridine, CMP, CTP, GTP, cGMP, and UMP; Moorella thermoacetica [Jaemsen 2007]
- the enzyme is inhibited by phosphorylation; Papaver rhoeas [de Graaf 2006]
- the enzyme is not inhibited by Na+; Vibrio cholerae serotype O1 [Rodina 2009]
- 1,1'-[6-(1-phenyl-1H-pyrrol-2-yl)-1,3,5-triazine-2,4-diyl]bis(azepane); Escherichia coli, Mycobacterium tuberculosis [Pang 2016]
- 1,1'-[6-[1-(3,5-dimethylphenyl)-1H-pyrrol-2-yl]-1,3,5-triazine-2,4-diyl]bis(azepane); Escherichia coli, Mycobacterium tuberculosis [Pang 2016]
- 1,1,1,1-azodimethyl diamide; Saccharomyces cerevisiae [Lundin 1992]
- 1-(2-phenylethyl)-1H-pyrrole; Escherichia coli, Mycobacterium tuberculosis [Pang 2016]
- 1-(3,5-dimethylphenyl)-1H-pyrrole; Escherichia coli, Mycobacterium tuberculosis [Pang 2016]
- 1-(3-phenylpropyl)-1H-pyrrole; Escherichia coli, Mycobacterium tuberculosis [Pang 2016]
- 1-[4-(1-benzyl-1H-tetrazol-5-yl)-4-[(prop-2-yn-1-yl)amino]piperidin-1-yl]-3-(3-methyl-3H-diazirin-3-yl)propan-1-one; Escherichia coli, Mycobacterium tuberculosis [Pang 2016]
- 1-[4-chloro-6-(1-phenyl-1H-pyrrol-2-yl)-1,3,5-triazin-2-yl]azepane; Escherichia coli, Mycobacterium tuberculosis [Pang 2016]
- 1-benzyl-1H-pyrrole; Escherichia coli, Mycobacterium tuberculosis [Pang 2016]
- 1-cyclohexyl-1H-pyrrole; Escherichia coli, Mycobacterium tuberculosis [Pang 2016]
- 10-bromo-3-(butylsulfanyl)-6-(thiophen-2-yl)-6,7-dihydro[1,2,4]triazino[5,6-d][3,1]benzoxazepine; Escherichia coli, Mycobacterium tuberculosis [Pang 2016]
- 2,4,6-Trinitrobenzenesulfonic acid; Schizophyllum commune, Enterococcus faecalis, Escherichia coli [Lathi 1983, Lahti 1981, Josse 1971]
- 2,4-bis(aziridin-1-yl)-6-(1-phenyl-1H-pyrrol-2-yl)-1,3,5-triazine; Escherichia coli, Mycobacterium tuberculosis [Pang 2016]
- 2,4-bis(aziridin-1-yl)-6-(1-phenylpyrrol-2-yl)-S-triazine (allosteric inhibitor); Escherichia coli, Mycobacterium tuberculosis [Pang 2016]
- 2,4-bis(morpholin-4-yl)-6-(1-phenyl-1H-pyrrol-2-yl)-1,3,5-triazine; Escherichia coli, Mycobacterium tuberculosis [Pang 2016]
- 2,4-bis[(oxiran-2-yl)methoxy]-6-(1-phenyl-1H-pyrrol-2-yl)-1,3,5-triazine; Escherichia coli, Mycobacterium tuberculosis [Pang 2016]
- 2,4-dichloro-6-(1-cyclohexyl-1H-pyrrol-2-yl)-1,3,5-triazine; Escherichia coli, Mycobacterium tuberculosis [Pang 2016]
- 2,4-dichloro-6-(1-phenyl-1H-pyrrol-2-yl)-1,3,5-triazine; Escherichia coli, Mycobacterium tuberculosis [Pang 2016]
- 2,4-dichloro-6-[1-(2-phenylethyl)-1H-pyrrol-2-yl]-1,3,5-triazine; Escherichia coli, Mycobacterium tuberculosis [Pang 2016]
- 2,4-dichloro-6-[1-(3,5-dimethylphenyl)-1H-pyrrol-2-yl]-1,3,5-triazine; Escherichia coli, Mycobacterium tuberculosis [Pang 2016]
- 2,4-dichloro-6-[1-(3-phenylpropyl)-1H-pyrrol-2-yl]-1,3,5-triazine; Escherichia coli, Mycobacterium tuberculosis [Pang 2016]
- 2-(1-benzyl-1H-pyrrol-2-yl)-4,6-dichloro-1,3,5-triazine; Escherichia coli, Mycobacterium tuberculosis [Pang 2016]
- 2-(1-phenyl-1H-pyrrol-2-yl)-4,6-di(piperidin-1-yl)-1,3,5-triazine; Escherichia coli, Mycobacterium tuberculosis [Pang 2016]
- 2-(1-phenyl-1H-pyrrol-2-yl)-4,6-di(pyrrolidin-1-yl)-1,3,5-triazine; Escherichia coli, Mycobacterium tuberculosis [Pang 2016]
- 2-[(5-cyanopyridin-2-yl)(methyl)amino]ethyl 4-methyl-1,2,3-thiadiazole-5-carboxylate; Escherichia coli, Mycobacterium tuberculosis [Pang 2016]
- 2-[2-[2-(2-aminoethoxy)ethoxy]ethoxy]ethyl 2-(4-methoxyphenyl)-3-methyl-4-oxo-1,2,3,3a,4,9b-hexahydro[1]benzopyrano[3,4-b]pyrrole-1-carboxylate; Escherichia coli, Mycobacterium tuberculosis [Pang 2016]
- 2-chloro-4-(methanesulfonyl)benzoic acid; Escherichia coli, Mycobacterium tuberculosis [Pang 2016]
- 2-methyl-4-(3-phenyl[1,2,4]triazolo[3,4-b][1,3,4]thiadiazol-6-yl)quinoline; Escherichia coli, Mycobacterium tuberculosis [Pang 2016]
- 2-phosphoglyceric acid (in the absence of free Mg2+); Rhodopseudomonas palustris, Rhodospirillum rubrum, Rubrivivax gelatinosus [Klemme 1971]
- 3-(3-(3-(3-chlorophenyl)pyrrolidin-1-yl)-1,2,4-triazin-5-yl)aniline; Mycobacterium tuberculosis [Lv 2014]
- 3-(3-(3-(benzyloxy)phenyl)pyrrolidin-1-yl)-5-(5-methylfuran-2-yl)-1,2,4-triazine; Mycobacterium tuberculosis [Lv 2014]
- 3-(3-(3-chlorophenyl)pyrrolidin-1-yl)-5-(3,4-dimethoxyphenyl)-1,2,4-triazine; Mycobacterium tuberculosis [Lv 2014]
- 3-(3-(3-chlorophenyl)pyrrolidin-1-yl)-5-(3-nitrophenyl)-1,2,4-triazine; Mycobacterium tuberculosis [Lv 2014]
- 3-(3-(3-chlorophenyl)pyrrolidin-1-yl)-5-(5-(2-(trifluoromethyl)phenyl)furan-2-yl)-1,2,4-triazine; Mycobacterium tuberculosis [Lv 2014]
- 3-(3-(3-chlorophenyl)pyrrolidin-1-yl)-5-phenyl-1,2,4-triazine; Mycobacterium tuberculosis [Lv 2014]
- 3-(butylsulfanyl)-6-(5-methylfuran-2-yl)-6,7-dihydro[1,2,4]triazino[5,6-d][3,1]benzoxazepine; Escherichia coli, Mycobacterium tuberculosis [Pang 2016]
- 3-[3-(3-chlorophenyl)pyrrolidin-1-yl]-5-(5-methylfuran-2-yl)-1,2,4-triazine; Mycobacterium tuberculosis [Lv 2014]
- 4-(1-benzyl-1H-pyrrol-2-yl)-N,N-dibutyl-6-chloro-1,3,5-triazin-2-amine; Escherichia coli, Mycobacterium tuberculosis [Pang 2016]
- 4-(3-(3-(3-chlorophenyl)pyrrolidin-1-yl)-1,2,4-triazin-5-yl)aniline; Mycobacterium tuberculosis [Lv 2014]
- 4-(azepan-1-yl)-6-(1-benzyl-1H-pyrrol-2-yl)-N,N-dibutyl-1,3,5-triazin-2-amine; Escherichia coli, Mycobacterium tuberculosis [Pang 2016]
- 4-(azepan-1-yl)-N,N-dibutyl-6-(1-cyclohexyl-1H-pyrrol-2-yl)-1,3,5-triazin-2-amine; Escherichia coli, Mycobacterium tuberculosis [Pang 2016]
- 4-(azepan-1-yl)-N,N-dibutyl-6-(1-phenyl-1H-pyrrol-2-yl)-1,3,5-triazin-2-amine; Escherichia coli, Mycobacterium tuberculosis [Pang 2016]
- 4-(azepan-1-yl)-N,N-dibutyl-6-[1-(2-phenylethyl)-1H-pyrrol-2-yl]-1,3,5-triazin-2-amine (pecies-specific inhibitor); Escherichia coli, Mycobacterium tuberculosis [Pang 2016]
- 4-(azepan-1-yl)-N,N-dibutyl-6-[1-(3,5-dimethylphenyl)-1H-pyrrol-2-yl]-1,3,5-triazin-2-amine; Escherichia coli, Mycobacterium tuberculosis [Pang 2016]
- 4-(azepan-1-yl)-N,N-dibutyl-6-[1-(3-phenylpropyl)-1H-pyrrol-2-yl]-1,3,5-triazin-2-amine; Escherichia coli, Mycobacterium tuberculosis [Pang 2016]
- 4-(azepan-1-yl)-N,N-dihexyl-6-(1-phenyl-1H-pyrrol-2-yl)-1,3,5-triazin-2-amine; Escherichia coli, Mycobacterium tuberculosis [Pang 2016]
- 4-(azepan-1-yl)-N,N-dimethyl-6-(1-phenyl-1H-pyrrol-2-yl)-1,3,5-triazin-2-amine; Escherichia coli, Mycobacterium tuberculosis [Pang 2016]
- 4-chloro-N,N-dihexyl-6-(1-phenyl-1H-pyrrol-2-yl)-1,3,5-triazin-2-amine; Escherichia coli, Mycobacterium tuberculosis [Pang 2016]
- 4-hydroxymercuribenzoate; Schizophyllum commune, Sus scrofa, Saccharomyces cerevisiae [Lathi 1983, Felix 1975, Lundin 1992]
- 5-(4-bromophenyl)-3-(3-(3-chlorophenyl)pyrrolidin-1-yl)-1,2,4-triazine; Mycobacterium tuberculosis [Lv 2014]
- 5-(5-methylfuran-2-yl)-3-(3-(3-(trifluoromethyl)phenyl)pyrrolidin-1-yl)-1,2,4-triazine; Mycobacterium tuberculosis [Lv 2014]
- 5-bromo-1,3-dimethylpyrimidine-2,4(1H,3H)-dione; Escherichia coli, Mycobacterium tuberculosis [Pang 2016]
- 6-(1-benzyl-1H-pyrrol-2-yl)-N2,N2-dibutyl-N4,N4-dihexyl-1,3,5-triazine-2,4-diamine; Escherichia coli, Mycobacterium tuberculosis [Pang 2016]
- 6-(1-phenyl-1H-pyrrol-2-yl)-1,3,5-triazine-2,4-diamine; Escherichia coli, Mycobacterium tuberculosis [Pang 2016]
- 7-Chloro-4-nitrobenzo-2-oxa-1,3-diazole; Rhodopseudomonas palustris [Schwarm 1986]
- [1,1'-biphenyl]-2,2'-dicarbonitrile; Escherichia coli, Mycobacterium tuberculosis [Pang 2016]
- adenine nucleotide (a quarter of Family II PPases contain an autoinhibitory regulatory insert formed by two cystathionine beta-synthase (CBS) domains and one DRTGG domain. Adenine nucleotide binding either activates or inhibits the CBS domain-containing PPases, thereby tuning their activity and, hence, diphosphate levels, in response to changes in cell energy status (ATP/ADP ratio)); Bacillus subtilis, Clostridium perfringens, Desulfitobacterium hafniense, Staphylococcus aureus, Streptococcus agalactiae, Streptococcus gordonii [Baykov 2017]
- ADP; Oryctolagus cuniculus, Clostridium perfringens, Desulfitobacterium hafniense [Morita 1978, Baykov 2017]
- ADP (above 10 mM); Sulfolobus acidocaldarius [Amano 1993]
- ADP (allosteric inhibition); Desulfitobacterium hafniense [Anashkin 2019]
- ADP (complete inhibition at 0.1 mM); Moorella thermoacetica [Jaemsen 2007]
- ADP (partially inhibited); Homo sapiens [Reichert 1974]
- alpha,beta-methyleneadenosine triphosphate (cannot be hydrolyzed and blocks both NTPase and pyrophosphatase activities); Thermotoga maritima [Zhang 2003]
- aminomethylenediphosphonate; Thermotoga maritima, Vigna radiata [Kajander 2013]
- AMP (96% inhibition at 0.1 mM); Moorella thermoacetica [Jaemsen 2007]
- AMP (allosteric inhibition); Desulfitobacterium hafniense [Anashkin 2019]
- AMP (partially inhibited); Homo sapiens [Reichert 1974]
- AMP (the structures of the CBSPPase regulatory part contain AMP or diadenosine tetraphosphate (Ap4A) bound to the CBS domains in different modes. AMP is bound in each monomeric unit at the interface between its CBS domains, whereas one Ap4A molecule occupies both AMP-binding sites. The conformational states of the AMP- and Ap4A-bound CBS modules are significantly different, explaining the different effects of the nucleotides on enzyme activity); Clostridium perfringens, Desulfitobacterium hafniense [Baykov 2017]
- arsenite; Saccharomyces cerevisiae [Lundin 1992]
- ATP; Schizophyllum commune, Oryctolagus cuniculus, Geobacillus stearothermophilus [Lathi 1983, Morita 1978, Hachimori 1975]
- ATP (50% inhibition at 2 mM, 90% at 3 mM ATP); Helicobacter pylori [Chao 2006]
- ATP (above 10 mM); Sulfolobus acidocaldarius [Amano 1993]
- ATP (above 3 mM); Spinacia oleracea [Gould 1973]
- ATP (competes with methylenediphosphonate and diphosphate for binding at the allosteric regulatory site involving Lys112); Escherichia coli [Rodina 2007a]
- ATP (competitive); Saccharomyces cerevisiae [Zyryanov 2002]
- ATP (partially inhibited); Homo sapiens [Reichert 1974]
- Ba2+; Rhodopseudomonas palustris [Schwarm 1986]
- Ca2+; Sorghum bicolor, Kitasatospora aureofaciens, Rattus norvegicus, Streptococcus salivarius, Oryctolagus cuniculus, Cricetinae, Sus scrofa, Mus sp., Zea mays, Aquifex aeolicus, Pyrococcus horikoshii, Chlamydomonas reinhardtii, Vigna radiata, Pyrococcus furiosus [Krishnan 1988, Curdova 1982, Yoshida 1982, Khandelwal 1981, Morita 1978, Stefanovic 1976, Felix 1975, Reichert 1974, Rip 1971, Dubnova 1992, Hoe 2001, Jeon 2005, Gomez-Garcia 2006, Van 2005, Yan 2013]
- Ca2+ (50% at 0.012 mM: Mg2+ 0.4 mM); Sulfolobus acidocaldarius [Wakagi 1992]
- Ca2+ (50% inhibition at 0.1 mM, no effect at physiological concentrations); Sus scrofa [Hachimori 1983]
- Ca2+ (activates at up to 1 mM, inhibits at higher concentrations, complete inhibition at 2 mM, overview); Gossypium hirsutum [Beknazarov 2007]
- Ca2+ (complete inhibition at 42 mM); Mus musculus [Kharbhih 2014]
- Ca2+ (enzymatic activity is inhibited more than 95% in the presence of 5 mM Ca2+); Mycoplasma suis [Hoelzle 2010]
- Ca2+ (inhibits sPPase activity of the enzyme, 62% inhibition of p26.1a, 49% of p26.1b); Papaver rhoeas [de Graaf 2006]
- Ca2+ (inhibits the cleavage of diphosphate in the presence of 2.5 mM Mg2+. 0.01 mM CaCl2 inhibits the enzyme by about 50%); Thermoplasma acidophilum [Richter 1992a]
- Ca2+ (less effective than Cd2+); Spinacia oleracea [Jiang 1997]
- Ca2+ (most effective inhibitor among the cations tested); Aranda Christine [Ho 1985]
- Ca2+ (over 90% inhibition at 0.12 mM; over 90% inhibition at 0.12 mM); Homo sapiens [Curbo 2006]
- Ca2+ (strong inhibitor); Solanum tuberosum [Du Jardin 1995]
- Ca2+-diphosphate (nonhydrolyzable substrate analogue); Escherichia coli [Rodina 2007b]
- Ca2P2O7; Saccharomyces cerevisiae [Cooperman 1982]
- CaCl2; Rattus norvegicus [Panda 2007a]
- cAMP (58% inhibition at 0.1 mM); Moorella thermoacetica [Jaemsen 2007]
- Cd2+; Sorghum bicolor, Aranda Christine, Sus scrofa, Cricetinae, Methanocaldococcus jannaschii, Spinacia oleracea, Saccharomyces cerevisiae [Krishnan 1988, Ho 1985, Hachimori 1983, Stefanovic 1976, Felix 1975, Kuhn 2000, Jiang 1997, Lundin 1992]
- CDP (50% inhibition at 0.1 mM); Moorella thermoacetica [Jaemsen 2007]
- Co2+; Sorghum bicolor, Aranda Christine, Kitasatospora aureofaciens, Streptococcus salivarius, Sus scrofa, Homo sapiens, Zea mays [Krishnan 1988, Ho 1985, Curdova 1982, Khandelwal 1981, Felix 1975, Reichert 1974, Rip 1971]
- Co2+ (activates at up to 1 mM, inhibits at higher concentrations, overview); Gossypium hirsutum [Beknazarov 2007]
- Co2+ (can substitute for Mg2+ at concentrations up to 0.5 mM, inhibitory above); Pyrococcus horikoshii [Jeon 2005]
- Co2+ (less effective than Ca2+); Spinacia oleracea [Jiang 1997]
- Cu2+; Sus scrofa, Cricetinae, Methanocaldococcus jannaschii, Aquifex aeolicus, Pyrococcus furiosus [Hachimori 1983, Stefanovic 1976, Kuhn 2000, Hoe 2001, Yan 2013]
- Cu2+ (less effective then Mn2+); Spinacia oleracea [Jiang 1997]
- Cyanate; Escherichia coli [Josse 1971]
- D-glucose (non-competitive); Aspergillus oryzae [Gold 1973]
- D-Glucose-6-phosphate (competitive); Aspergillus oryzae [Gold 1973]
- Diazonium-1H-tetrazole; Escherichia coli [Josse 1971]
- diphosphate; Streptococcus salivarius [Khandelwal 1981]
- diphosphate (above 1 mM); Spinacia oleracea [Jiang 1997]
- diphosphate (above 10 mM); Sulfolobus acidocaldarius [Amano 1993]
- diphosphate (competes with ATP and methylenediphosphonate for binding at the allosteric regulatory site involving Lys112); Escherichia coli [Rodina 2007a]
- diphosphate (free); Sulfolobus acidocaldarius [Wakagi 1992]
- diphosphate (high substrate inhibition at low levels of Mg2+); Arabidopsis thaliana [Navarro-De la Sancha 2007]
- diphosphate (hydrolysis of imidophosphate competitively inhibited in the absence of divalent cations); Bos taurus [Hiraishi 1997]
- dipropan-2-yl [(E)-(2-benzoylhydrazinylidene)(hydroxyamino)methyl]phosphonate; Escherichia coli, Mycobacterium tuberculosis [Pang 2016]
- EDTA; Sorghum bicolor, Rhodopseudomonas palustris, Aranda Christine, Kitasatospora aureofaciens, Mus sp., Saccharomyces cerevisiae, Aquifex aeolicus [Krishnan 1988, Schwarm 1986, Ho 1985, Curdova 1982, Reichert 1974, Butler 1971, Hoe 2001]
- EDTA (10 mM); Saccharum officinarum [Pwee 1995]
- EDTA (89% activation at 0.9 mM, complete inhibition at 5 mM); Hypophthalmichthys nobilis [Gao 2008]
- EDTA (Na2SO4, Li2SO4 enhance deactivation, Mn2+ is protective); Bacillus subtilis [Kuhn 1998]
- EDTA (enzymatic activity is inhibited more than 70% in the presence of 5 mM EDTA); Mycoplasma suis [Hoelzle 2010]
- F-; Rhodopseudomonas palustris, Aranda Christine, Rattus norvegicus, Entamoeba histolytica, Zea mays, Spinacia oleracea, Vigna radiata [Schwarm 1986, Ho 1985, Yoshida 1982, McLaughlin 1978, Rip 1971, Jiang 1997, Van 2005]
- F- (20 mM, 80% inhibition); Sulfolobus acidocaldarius [Amano 1993]
- F- (Co2+ and Mn2+ protect against fluoride inhibition); Methanocaldococcus jannaschii [Kuhn 2000]
- Fe2+; Methanocaldococcus jannaschii [Kuhn 2000]
- fluoride; Escherichia coli, Thermotoga maritima, Vigna radiata [Yang 2009, Kajander 2013]
- fluoride (50% inhibition at 0.5 mM, 70-80% at 1.0 mM); Gossypium hirsutum [Beknazarov 2007]
- fluoride (inhibition of wild-type and mutant enzyme); Bacillus subtilis [Fabrichniy 2007]
- fluoride (inhibits Family I PPases at micromolar concentrations by replacing the nucleophilic water molecule. The effect of fluoride on Family II enzymes strongly depends on the metal cofactor in the tight binding site. Mn/Co enzymes are inhibited weakly by fluoride, but if the transition metal is replaced by Mg2+, fluoride binds 1000times tighter, achieving an affinity characteristic of Family I enzymes); Bacillus subtilis, Streptococcus gordonii [Baykov 2017]
- fluoride (potent inhibition, IC50: 0.1 mM); Pyrococcus horikoshii [Jeon 2005]
- fluoride (reversible inhibition, binds to the active site, binding structure, overview); Escherichia coli [Samygina 2007]
- free divalent cations; Rhodopseudomonas palustris [Schwarm 1986]
- fructose-1,6-bisphosphate; Streptococcus salivarius [Khandelwal 1981]
- GDP (19% inhibition at 0.1 mM); Moorella thermoacetica [Jaemsen 2007]
- glutathione (oxidized); Schizophyllum commune [Lathi 1983]
- GMP (18% inhibition at 0.1 mM); Moorella thermoacetica [Jaemsen 2007]
- GSH (activates up to 4 mM, and inhibits at higher concentrations); Helicobacter pylori [Lee 2007]
- Guanidine HCl; Acidithiobacillus thiooxidans, Escherichia coli [Tominaga 1977, Josse 1971]
- Guanidine nucleotides; Streptococcus salivarius [Khandelwal 1981]
- Hg2+; Rattus norvegicus, Streptococcus salivarius, Cricetinae, Sus scrofa, Aquifex aeolicus [Yoshida 1982, Khandelwal 1981, Stefanovic 1976, Felix 1975, Ohata 1971, Hoe 2001]
- hydroxymethylbisphosphonate (competitive with diphosphate); Escherichia coli [Hyytiae 2001]
- I2; Rhodopseudomonas palustris [Schwarm 1986]
- Imidodiphosphate; Rhodopseudomonas palustris, Oryctolagus cuniculus [Schwarm 1986, Morita 1978]
- imidodiphosphoric acid (a nonhydrolyzable PPi analogue, inhibits by 50% at 2 mM); Helicobacter pylori [Chao 2006]
- iodoacetamide; Acidithiobacillus thiooxidans, Saccharomyces cerevisiae [Tominaga 1977, Lundin 1992]
- iodoacetate; Rhodopseudomonas palustris, Sus scrofa, Rattus norvegicus [Schwarm 1986, Felix 1975, Ohata 1971]
- KCN; Acidithiobacillus thiooxidans [Tominaga 1977]
- KF; Dunaliella salina [Mortain-Bertrand 1996]

References:
[Gold 1973] Gold, E.W.; Veitch, F.P. Studies on a pyrophosphatase and glucose-6-phosphatase from Aspergillus oryzae (1973), Biochim. Biophys. Acta, 327, 166-175.
[Krishnan 1988] Krishnan, V.A.; Gnanam, A. Properties and regulation of Mg2+-dependent chloroplast inorganic pyrophosphatase from Sorghum vulgare leaves (1988), Arch. Biochem. Biophys., 260, 277-284.
[Schwarm 1986] Schwarm, H.M.; Vigenschow, H.; Knobloch, K. Purification and properties of a soluble inorganic pyrophosphatase from Rhodopseudomonas palustris (1986), Biol. Chem. Hoppe-Seyler, 367, 119-126.
[Ho 1985] Ho, K.K.; Khos, K.L. Alkaline inorganic pyrophosphatase from orchid leaves (1985), Phytochemistry, 24, 2529-2532.
[Lathi 1983] Lathi, R.; Raudaskoski, M. Soluble inorganic pyrophosphatase from Schizophyllum commune (1983), Folia Microbiol. (Praha), 28, 371-378.
[Hachimori 1983] Hachimori, A.; Fujii, T.; Ohki, K.; IIisuka, E. Purification and properties of inorganic pyrophosphatase from porcine brain (1983), J. Biochem., 93, 257-264.
[Cooperman 1982] Cooperman, B.S. The mechanism of action of yeast inorganic pyrophosphatase (1982), Methods Enzymol., 87, 526-548.
[Curdova 1982] Curdova, E.; Jechova, V.; Hostalek, Z. Properties of apyrase and inorganic pyrophosphatase in Streptomyces aureofaciens (1982), Folia Microbiol. (Praha), 27, 159-166.
[Yoshida 1982] Yoshida, C.; Shah, H.; Weinhouse, S. Purification and properties of inorganic pyrophosphatase of rat liver and hepatoma 3924A (1982), Cancer Res., 42, 3526-3531.
[Khandelwal 1981] Khandelwal, R.L.; Hamilton, I.R. Inorganic pyrophosphatase activity in oral Streptococci: purification and properties of the enzyme from Streptococcus salivarius (1981), Can. J. Biochem., 60, 452-462.
[Lahti 1981] Lahti, R.; Niemi, T. Purification and some properties of inorganic pyrophosphatase from Streptococcus faecalis (1981), J. Biochem., 90, 79-85.
[McLaughlin 1978] McLaughlin, J.; Lindmark, D.G.; Mueller, M. Inorganic pyrophosphatase and nucleoside diphosphatase in the parasitic protozoon, Entamoeba histolytica (1978), Biochem. Biophys. Res. Commun., 82, 913-920.
[Morita 1978] Morita, J.; Yasui, T. Purification and some properties of a neutral muscle pyrophosphatase (1978), J. Biochem., 83, 719-726.
[Tominaga 1977] Tominaga, N.; Mori, T. Purification and characterization of inorganic pyrophosphatase from Thiobacillus thiooxidans (1977), J. Biochem., 81, 477-483.
[Stefanovic 1976] Stefanovic, V.; Mandel, P.; Rosenberg, A. Properties of ecto-(inoganic) pyrophosphatase of nervous system cells in culture. Activation upon partial release of sialic acid from the cell surface (1976), J. Biol. Chem., 251, 493-497.
[Hachimori 1975] Hachimori, A.; Takeda, A.; Kaibuchi, M.; Ohkawara, N.; Samejima, T. Purification and characterization of inorganic pyrophosphatase from Bacillus stearothermophilus (1975), J. Biochem., 77, 1177-1183.
[Felix 1975] Felix, R.; Fleisch, H. Properties of inorganic pyrophosphatase of pig scapula cartilage (1975), Biochem. J., 147, 111-118.
[Reichert 1974] Reichert, W.H.; Lauter, C.J.; Trams, E.G. Inorganic pyrophosphatase in cultured cells (1974), Biochim. Biophys. Acta, 370, 556-563.
[Klemme 1971] Klemme, J.H.; Klemme, B.; Gest, H. Catalytic properties and regulatory diversity of inorganic pyrophosphatases from photosynthetic bacteria (1971), J. Bacteriol., 108, 1122-1128.
[Gould 1973] Gould, J.M.; Winget, G.D. A membrane-bound alkaline inorganic pyrophosphatase in isolated spinach chloroplasts (1973), Arch. Biochem. Biophys., 154, 606-613.
[Josse 1971] Josse, J.; Wong, S.C.K. Inorganic Pyrophosphatase of Escherichia coli (1971), The Enzymes, 3rd Ed. (Boyer, P. D. , ed. ), 4, 499-527.
[Butler 1971] Butler, L.G. Yeast and other inorganic pyrophosphatases (1971), The Enzymes, 3rd Ed. (Boyer, P. D. , ed. ), 4, 529-541.
[Ohata 1971] Ohata, M.; Orimo, H.; Fujita, T.; Yoshikawa, M. Properties of rat bone inorganic pyrophosphatase studied by means of 32 P-radioassay (1971), J. Biochem., 70, 1003-1010.
[Rip 1971] Rip, J.W.; Rauser, W.E. Partial purification and some properties of alkaline inorganic pyrophosphatase from Zea mays leaves (1971), Phytochemistry, 10, 2615-2619.
[Kuhn 2000] Kuhn, N.J.; Wadeson, A.; Ward, S.; Young, T.W. Methanococcus jannaschii ORF mj0608 codes for a class C inorganic pyrophosphatase protected by Co2+ or Mn2+ ions against fluoride inhibition (2000), Arch. Biochem. Biophys., 379, 292-298.
[Kuhn 1998] Kuhn, N.J.; Ward, S. Purification, properties, and multiple forma of a manganese-activated inorganic pyrophosphatase from Bacillus subtilis (1998), Arch. Biochem. Biophys., 354, 47-56.
[Jiang 1997] Jiang, S.S.; Fan, L.L.; Yang, S.J.; Kuo, S.Y.; Pan, R.L. Purification and characterization of thylakoid membrane-bound inorganic pyrophosphatase from Spinacia oleracea L. (1997), Arch. Biochem. Biophys., 346, 105-112.
[Hiraishi 1997] Hiraishi, H.; Ohmagari, T.; Otsuka, Y.; Yokoi, F.; Kumon, A. Purification and characterization of hepatic inorganic pyrophosphatase hydrolysing imidodiphosphate (1997), Arch. Biochem. Biophys., 341, 153-159.
[Mortain-Bertrand 1996] Mortain-Bertrand, A.; Amrani, A.; Davail, S.; Rey, P.; Suire, C.; Lamant, A. Purification and characterization of the plastidial inorganic pyrophosphatase from Dunaliella salina (1996), Plant Physiol. Biochem., 34, 343-352.
[Du Jardin 1995] Du Jardin, P.; Rojas-Beltran, J.; Gebhardt, C.; Brasseur, R. Molecular cloning and characterization of a soluble inorganic pyrophosphatase in potato (1995), Plant Physiol., 109, 853-860.
[Pwee 1995] Pwee, K.H.; Ho, K.K. Identification and characterization of two isoforms of soluble alkaline inorganic pyrophosphatase from sugar cane leaves (1995), Plant Physiol. Biochem., 33, 39-46.
[Wakagi 1992] Wakagi, T.; Lee, C.H.; Oshima, T. An extemely stable inorganic pyrophosphatase purified from the cytosol of a thermoacidophilic archaebacterium, Sulfolobus acidcaldarius strain 7 (1992), Biochim. Biophys. Acta, 1120, 289-296.
[Dubnova 1992] Dubnova, E.B.; Baykov, A.A. Catalytic properties of the inorganic pyrophosphatase in rat liver mitochondria (1992), Arch. Biochem. Biophys., 292, 16-19.
[Lundin 1992] Lundin, M.; Deopujari, S.W.; Lichko, L.; da Silva, L.P.; Baltscheffsky, H. Characterization of a mitochondrial inorganic pyrophosphatase in Saccharomyces cerevisiae (1992), Biochim. Biophys. Acta, 1098, 217-223.
[Zyryanov 2002] Zyryanov, A.B.; Shestakov, A.S.; Lahti, R.; Baykov, A.A. Mechanism by which metal cofactors control substrate specificity in pyrophosphatase (2002), Biochem. J., 367, 901-906.
[Hyytiae 2001] Hyytiae, T.; Halonen, P.; Salminen, A.; Goldman, A.; Lahti, R.; Cooperman, B.S. Ligand binding sites in Escherichia coli inorganic pyrophosphatase: Effects of active site mutations (2001), Biochemistry, 40, 4645-4653.
[Vainonen 2003] Vainonen, Y.P.; Vorobyeva, N.N.; Kurilova, S.A.; Nazarova, T.I.; Rodina, E.V.; Avaeva, S.M. Active dimeric form of inorganic pyrophosphatase from Escherichia coli (2003), Biochemistry, 68, 1195-1199.
[Hoe 2001] Hoe, H.S.; Kim, H.K.; Kwon, S.T. Expression in Escherichia coli of the thermostable inorganic pyrophosphatase from the Aquifex aeolicus and purification and characterization of the recombinant enzyme (2001), Protein Expr. Purif., 23, 242-248.
[Jeon 2005] Jeon, S.J.; Ishikawa, K. Characterization of the family I inorganic pyrophosphatase from Pyrococcus horikoshii OT3 (2005), Archaea, 1, 385-389.
[Gomez-Garcia 2006] Gomez-Garcia, M.R.; Losada, M.; Serrano, A. A novel subfamily of monomeric inorganic pyrophosphatases in photosynthetic eukaryotes (2006), Biochem. J., 395, 211-221.
[Vainonen 2005] Vainonen, J.P.; Vorobyeva, N.N.; Rodina, E.V.; Nazarova, T.I.; Kurilova, S.A.; Skoblov, J.S.; Avaeva, S.M. Metal-free PPi activates hydrolysis of MgPPi by an Escherichia coli inorganic pyrophosphatase (2005), Biochemistry (Moscow), 70, 69-78.
[Van 2005] Van, R.C.; Pan, Y.J.; Hsu, S.H.; Huang, Y.T.; Hsiao, Y.Y.; Pan, R.L. Role of transmembrane segment 5 of the plant vacuolar H+-pyrophosphatase (2005), Biochim. Biophys. Acta, 1709, 84-94.
[Curbo 2006] Curbo, S.; Lagier-Tourenne, C.; Carrozzo, R.; Palenzuela, L.; Lucioli, S.; Hirano, M.; Santorelli, F.; Arenas, J.; Karlsson, A.; Johansson, M. Human mitochondrial pyrophosphatase: cDNA cloning and analysis of the gene in patients with mtDNA depletion syndromes (2006), Genomics, 87, 410-416.
[Venter 2006] Venter, M.; Groenewald, J.H.; Botha, F.C. Sequence analysis and transcriptional profiling of two vacuolar H(+)-pyrophosphatase isoforms in Vitis vinifera (2006), J. Plant Res., 119, 469-478.
[Meyer 1992] Meyer, W.; Schäfer, G. Characterization and purification of a membrane-bound archaebacterial pyrophosphatase from Sulfolobus acidocaldarius (1992), Eur. J. Biochem., 207, 741-746.
[Beknazarov 2007] Beknazarov, B.O.; Valikhanov, M.N. Properties of cotton inorganic pyrophosphatase (2007), Appl. Biochem. Microbiol., 43, 153-158.
[Lee 2007] Lee, M.J.; Huang, H.; Lin, W.; Yang, R.R.; Liu, C.L.; Huang, C.Y. Activation of Helicobacter pylori inorganic pyrophosphatase and the importance of Cys16 in thermostability, enzyme activation and quaternary structure (2007), Arch. Microbiol., 188, 473-482.
[Jaemsen 2007] Jaemsen, J.; Tuominen, H.; Salminen, A.; Belogurov, G.A.; Magretova, N.N.; Baykov, A.A.; Lahti, R. A CBS domain-containing pyrophosphatase of Moorella thermoacetica is regulated by adenine nucleotides (2007), Biochem. J., 408, 327-333.
[Rodina 2007a] Rodina, E.V.; Vorobyeva, N.N.; Kurilova, S.A.; Sitnik, T.S.; Nazarova, T.I. ATP as effector of inorganic pyrophosphatase of Escherichia coli. The role of residue Lys112 in binding effectors (2007), Biochemistry (Moscow), 72, 100-108.
[Sitnik 2007] Sitnik, T.S.; Avaeva, S.M. Binding of substrate at the effector site of pyrophosphatase increases the rate of its hydrolysis at the active site (2007), Biochemistry (Moscow), 72, 68-76.
[Rodina 2007b] Rodina, E.V.; Vorobyeva, N.N.; Kurilova, S.A.; Belenikin, M.S.; Fedorova, N.V.; Nazarova, T.I. ATP as effector of inorganic pyrophosphatase of Escherichia coli. Identification of the binding site for ATP (2007), Biochemistry (Moscow), 72, 93-99.
[Panda 2007a] Panda, H.; Pandey, R.S.; Debata, P.R.; Supakar, P.C. Age-dependent differential expression and activity of rat liver cytosolic inorganic pyrophosphatase gene (2007), Biogerontology, 8, 517-525.
[Fabrichniy 2007] Fabrichniy, I.P.; Lehtioe, L.; Tammenkoski, M.; Zyryanov, A.B.; Oksanen, E.; Baykov, A.A.; Lahti, R.; Goldman, A. A trimetal site and substrate distortion in a family II inorganic pyrophosphatase (2007), J. Biol. Chem., 282, 1422-1431.
[Samygina 2007] Samygina, V.R.; Moiseev, V.M.; Rodina, E.V.; Vorobyeva, N.N.; Popov, A.N.; Kurilova, S.A.; Nazarova, T.I.; Avaeva, S.M.; Bartunik, H.D. Reversible inhibition of Escherichia coli inorganic pyrophosphatase by fluoride: trapped catalytic intermediates in cryo-crystallographic studies (2007), J. Mol. Biol., 366, 1305-1317.
[Gao 2008] Gao, R.; Xue, C.; Yuan, L.; Zhang, J.; Li, Z.; Xue, Y.; Feng, H. Purification and characterization of pyrophosphatase from bighead carp (Aristichthys nobilis) (2008), Lebensm. Wiss. Technol., 41, 254-261.
[de Graaf 2006] de Graaf, B.H.; Rudd, J.J.; Wheeler, M.J.; Perry, R.M.; Bell, E.M.; Osman, K.; Franklin, F.C.; Franklin-Tong, V.E. Self-incompatibility in Papaver targets soluble inorganic pyrophosphatases in pollen (2006), Nature, 444, 490-493.
[Navarro-De la Sancha 2007] Navarro-De la Sancha, E.; Coello-Coutino, M.P.; Valencia-Turcotte, L.G.; Hernandez-Dominguez, E.E.; Trejo-Yepes, G.; Rodriguez-Sotres, R. Characterization of two soluble inorganic pyrophosphatases from Arabidopsis thaliana (2007), Plant Sci., 172, 796-807.
[Chao 2006] Chao, T.; Huang, H.; Tsai, J.; Huang, C.; Sun, Y. Kinetic and structural properties of inorganic pyrophosphatase from the pathogenic bacterium Helicobacter pylori (2006), Proteins, 65, 670-680.
[Yang 2009] Yang, L.; Liao, R.Z.; Yu, J.G.; Liu, R.Z. DFT study on the mechanism of Escherichia coli inorganic pyrophosphatase (2009), J. Phys. Chem. B, 113, 6505-6510.
[Rodina 2009] Rodina, E.V.; Samygina, V.R.; Vorobyeva, N.N.; Sitnik, T.S.; Kurilova, S.A.; Nazarova, T.I. Structural and kinetic features of family I inorganic pyrophosphatase from Vibrio cholerae (2009), Biochemistry (Moscow), 74, 734-742.
[Hoelzle 2010] Hoelzle, K.; Peter, S.; Sidler, M.; Kramer, M.M.; Wittenbrink, M.M.; Felder, K.M.; Hoelzle, L.E. Inorganic pyrophosphatase in uncultivable hemotrophic mycoplasmas: identification and properties of the enzyme from Mycoplasma suis (2010), BMC Microbiol., 10, 194.
[Amano 1993] Amano, T.; Wakagi, T.; Oshima, T. An ecto-enzyme from Sulfolobus acidocaldarius strain 7 which catalyzes hydrolysis of inorganic pyrophosphate, ATP, and ADP: purification and characterization (1993), J. Biochem., 114, 329-333.
[Berger 2012] Berger, S.; Welte, C.; Deppenmeier, U. Acetate activation in Methanosaeta thermophila: characterization of the key enzymes pyrophosphatase and acetyl-CoA synthetase (2012), Archaea, 2012, 315153.
[Richter 1992a] Richter, O.M.; Schäfer, G. Purification and enzymic characterization of the cytoplasmic pyrophosphatase from the thermoacidophilic archaebacterium Thermoplasma acidophilum (1992), Eur. J. Biochem., 209, 343-349.
[Kharbhih 2014] Kharbhih, W.J.; Sharma, R. Age-dependent increased expression and activity of inorganic pyrophosphatase in the liver of male mice and its further enhancement with short- and long-term dietary restriction (2014), Biogerontology, 15, 81-86.
[Lv 2014] Lv, W.; Banerjee, B.; Molland, K.L.; Seleem, M.N.; Ghafoor, A.; Hamed, M.I.; Wan, B.; Franzblau, S.G.; Mesecar, A.D.; Cushman, M. Synthesis of 3-(3-aryl-pyrrolidin-1-yl)-5-aryl-1,2,4-triazines that have antibacterial activity and also inhibit inorganic pyrophosphatase (2014), Bioorg. Med. Chem., 22, 406-418.
[Kajander 2013] Kajander, T.; Kellosalo, J.; Goldman, A. Inorganic pyrophosphatases: one substrate, three mechanisms (2013), FEBS Lett., 587, 1863-1869.
[Yan 2013] Yan, X.; Dong, Q.; Zheng, M.; Yang, Z. Characterization of a family I-liked alkaline-resistant inorganic pyrophosphatase from the hyperthermophilic archaeon Pyrococcus furiosus for rapid determination of sugar nucleotidyltransferase at high temperature (2013), J. Mol. Catal. B, 98, 15-20.
[Zhang 2003] Zhang, J.; Zhang, Y.; Inouye, M. Thermotoga maritima MazG protein has both nucleoside triphosphate pyrophosphohydrolase and pyrophosphatase activities (2003), J. Biol. Chem., 278, 21408-21414 .
[Pang 2016] Pang, A.H.; Garzan, A.; Larsen, M.J.; McQuade, T.J.; Garneau-Tsodikova, S.; Tsodikov, O.V. Discovery of allosteric and selective inhibitors of inorganic pyrophosphatase from Mycobacterium tuberculosis (2016), ACS Chem. Biol., 11, 3084-3092 .
[Anashkin 2019] Anashkin, V.A.; Orlov, V.N.; Lahti, R.; Baykov, A.A. An arginine residue involved in allosteric regulation of cystathionine beta-synthase (CBS) domain-containing pyrophosphatase (2019), Arch. Biochem. Biophys., 662, 40-48 .
[Baykov 2017] Baykov, A.A.; Anashkin, V.A.; Salminen, A.; Lahti, R. Inorganic pyrophosphatases of family II - two decades after their discovery (2017), FEBS Lett., 591, 3225-3234 .
[Li 2018] Li, W.; Meng, D.; Gu, Z.; Yang, Q.; Yuan, H.; Li, Y.; Chen, Q.; Yu, J.; Liu, C.; Li, T. Apple S-RNase triggers inhibition of tRNA aminoacylation by interacting with a soluble inorganic pyrophosphatase in growing self-pollen tubes invitro (2018), New Phytol., 218, 579-593 .